Curated chemical-gene interactions, Comparative Toxicogenomics Database (part 71 of 110)
Organism: Homo sapiens

- [NOG protein co-treated with mercuric bromide co-treated with the compound co-treated with 4-(5-benzo(1,3)dioxol-5-yl-4-pyridin-2-yl-1H-imidazol-2-yl)benzamide] results in increased expression of SAR1B mRNA (PMID 27188386)
- [NOG protein co-treated with mercuric bromide co-treated with the compound co-treated with 4-(5-benzo(1,3)dioxol-5-yl-4-pyridin-2-yl-1H-imidazol-2-yl)benzamide] results in increased expression of SAT1 mRNA (PMID 27188386)
- [NOG protein co-treated with mercuric bromide co-treated with the compound co-treated with 4-(5-benzo(1,3)dioxol-5-yl-4-pyridin-2-yl-1H-imidazol-2-yl)benzamide] results in increased expression of SBF2 mRNA (PMID 27188386)
- [NOG protein co-treated with mercuric bromide co-treated with the compound co-treated with 4-(5-benzo(1,3)dioxol-5-yl-4-pyridin-2-yl-1H-imidazol-2-yl)benzamide] results in increased expression of SCIN mRNA (PMID 27188386)
- [NOG protein co-treated with mercuric bromide co-treated with the compound co-treated with 4-(5-benzo(1,3)dioxol-5-yl-4-pyridin-2-yl-1H-imidazol-2-yl)benzamide] results in increased expression of SCN2A mRNA (PMID 27188386)
- [NOG protein co-treated with mercuric bromide co-treated with the compound co-treated with 4-(5-benzo(1,3)dioxol-5-yl-4-pyridin-2-yl-1H-imidazol-2-yl)benzamide] results in increased expression of SCNN1A mRNA (PMID 27188386)
- [NOG protein co-treated with mercuric bromide co-treated with the compound co-treated with 4-(5-benzo(1,3)dioxol-5-yl-4-pyridin-2-yl-1H-imidazol-2-yl)benzamide] results in increased expression of SELENOP mRNA (PMID 27188386)
- [NOG protein co-treated with mercuric bromide co-treated with the compound co-treated with 4-(5-benzo(1,3)dioxol-5-yl-4-pyridin-2-yl-1H-imidazol-2-yl)benzamide] results in increased expression of SEMA3C mRNA (PMID 27188386)
- [NOG protein co-treated with mercuric bromide co-treated with the compound co-treated with 4-(5-benzo(1,3)dioxol-5-yl-4-pyridin-2-yl-1H-imidazol-2-yl)benzamide] results in increased expression of SEMA3E mRNA (PMID 27188386)
- [NOG protein co-treated with mercuric bromide co-treated with the compound co-treated with 4-(5-benzo(1,3)dioxol-5-yl-4-pyridin-2-yl-1H-imidazol-2-yl)benzamide] results in increased expression of SERPINB9 mRNA (PMID 27188386)
- [NOG protein co-treated with mercuric bromide co-treated with the compound co-treated with 4-(5-benzo(1,3)dioxol-5-yl-4-pyridin-2-yl-1H-imidazol-2-yl)benzamide] results in increased expression of SERPINE1 mRNA (PMID 27188386)
- [NOG protein co-treated with mercuric bromide co-treated with the compound co-treated with 4-(5-benzo(1,3)dioxol-5-yl-4-pyridin-2-yl-1H-imidazol-2-yl)benzamide] results in increased expression of SERPINI1 mRNA (PMID 27188386)
- [NOG protein co-treated with mercuric bromide co-treated with the compound co-treated with 4-(5-benzo(1,3)dioxol-5-yl-4-pyridin-2-yl-1H-imidazol-2-yl)benzamide] results in increased expression of SESN1 mRNA (PMID 27188386)
- [NOG protein co-treated with mercuric bromide co-treated with the compound co-treated with 4-(5-benzo(1,3)dioxol-5-yl-4-pyridin-2-yl-1H-imidazol-2-yl)benzamide] results in increased expression of SESN2 mRNA (PMID 27188386)
- [NOG protein co-treated with mercuric bromide co-treated with the compound co-treated with 4-(5-benzo(1,3)dioxol-5-yl-4-pyridin-2-yl-1H-imidazol-2-yl)benzamide] results in increased expression of SFN mRNA (PMID 27188386)
- [NOG protein co-treated with mercuric bromide co-treated with the compound co-treated with 4-(5-benzo(1,3)dioxol-5-yl-4-pyridin-2-yl-1H-imidazol-2-yl)benzamide] results in increased expression of SFXN5 mRNA (PMID 27188386)
- [NOG protein co-treated with mercuric bromide co-treated with the compound co-treated with 4-(5-benzo(1,3)dioxol-5-yl-4-pyridin-2-yl-1H-imidazol-2-yl)benzamide] results in increased expression of SGK1 mRNA (PMID 27188386)
- [NOG protein co-treated with mercuric bromide co-treated with the compound co-treated with 4-(5-benzo(1,3)dioxol-5-yl-4-pyridin-2-yl-1H-imidazol-2-yl)benzamide] results in increased expression of SGK3 mRNA (PMID 27188386)
- [NOG protein co-treated with mercuric bromide co-treated with the compound co-treated with 4-(5-benzo(1,3)dioxol-5-yl-4-pyridin-2-yl-1H-imidazol-2-yl)benzamide] results in increased expression of SGPP2 mRNA (PMID 27188386)
- [NOG protein co-treated with mercuric bromide co-treated with the compound co-treated with 4-(5-benzo(1,3)dioxol-5-yl-4-pyridin-2-yl-1H-imidazol-2-yl)benzamide] results in increased expression of SH2D4A mRNA (PMID 27188386)
- [NOG protein co-treated with mercuric bromide co-treated with the compound co-treated with 4-(5-benzo(1,3)dioxol-5-yl-4-pyridin-2-yl-1H-imidazol-2-yl)benzamide] results in increased expression of SHTN1 mRNA (PMID 27188386)
- [NOG protein co-treated with mercuric bromide co-treated with the compound co-treated with 4-(5-benzo(1,3)dioxol-5-yl-4-pyridin-2-yl-1H-imidazol-2-yl)benzamide] results in increased expression of SIPA1L2 mRNA (PMID 27188386)
- [NOG protein co-treated with mercuric bromide co-treated with the compound co-treated with 4-(5-benzo(1,3)dioxol-5-yl-4-pyridin-2-yl-1H-imidazol-2-yl)benzamide] results in increased expression of SIX1 mRNA (PMID 27188386)
- [NOG protein co-treated with mercuric bromide co-treated with the compound co-treated with 4-(5-benzo(1,3)dioxol-5-yl-4-pyridin-2-yl-1H-imidazol-2-yl)benzamide] results in increased expression of SIX6 mRNA (PMID 27188386)
- [NOG protein co-treated with mercuric bromide co-treated with the compound co-treated with 4-(5-benzo(1,3)dioxol-5-yl-4-pyridin-2-yl-1H-imidazol-2-yl)benzamide] results in increased expression of SLC10A4 mRNA (PMID 27188386)
- [NOG protein co-treated with mercuric bromide co-treated with the compound co-treated with 4-(5-benzo(1,3)dioxol-5-yl-4-pyridin-2-yl-1H-imidazol-2-yl)benzamide] results in increased expression of SLC1A4 mRNA (PMID 27188386)
- [NOG protein co-treated with mercuric bromide co-treated with the compound co-treated with 4-(5-benzo(1,3)dioxol-5-yl-4-pyridin-2-yl-1H-imidazol-2-yl)benzamide] results in increased expression of SLC22A15 mRNA (PMID 27188386)
- [NOG protein co-treated with mercuric bromide co-treated with the compound co-treated with 4-(5-benzo(1,3)dioxol-5-yl-4-pyridin-2-yl-1H-imidazol-2-yl)benzamide] results in increased expression of SLC27A2 mRNA (PMID 27188386)
- [NOG protein co-treated with mercuric bromide co-treated with the compound co-treated with 4-(5-benzo(1,3)dioxol-5-yl-4-pyridin-2-yl-1H-imidazol-2-yl)benzamide] results in increased expression of SLC2A3 mRNA (PMID 27188386)
- [NOG protein co-treated with mercuric bromide co-treated with the compound co-treated with 4-(5-benzo(1,3)dioxol-5-yl-4-pyridin-2-yl-1H-imidazol-2-yl)benzamide] results in increased expression of SLC30A1 mRNA (PMID 27188386)
- [NOG protein co-treated with mercuric bromide co-treated with the compound co-treated with 4-(5-benzo(1,3)dioxol-5-yl-4-pyridin-2-yl-1H-imidazol-2-yl)benzamide] results in increased expression of SLC35G2 mRNA (PMID 27188386)
- [NOG protein co-treated with mercuric bromide co-treated with the compound co-treated with 4-(5-benzo(1,3)dioxol-5-yl-4-pyridin-2-yl-1H-imidazol-2-yl)benzamide] results in increased expression of SLC38A6 mRNA (PMID 27188386)
- [NOG protein co-treated with mercuric bromide co-treated with the compound co-treated with 4-(5-benzo(1,3)dioxol-5-yl-4-pyridin-2-yl-1H-imidazol-2-yl)benzamide] results in increased expression of SLC39A8 mRNA (PMID 27188386)
- [NOG protein co-treated with mercuric bromide co-treated with the compound co-treated with 4-(5-benzo(1,3)dioxol-5-yl-4-pyridin-2-yl-1H-imidazol-2-yl)benzamide] results in increased expression of SLC3A2 mRNA (PMID 27188386)
- [NOG protein co-treated with mercuric bromide co-treated with the compound co-treated with 4-(5-benzo(1,3)dioxol-5-yl-4-pyridin-2-yl-1H-imidazol-2-yl)benzamide] results in increased expression of SLC40A1 mRNA (PMID 27188386)
- [NOG protein co-treated with mercuric bromide co-treated with the compound co-treated with 4-(5-benzo(1,3)dioxol-5-yl-4-pyridin-2-yl-1H-imidazol-2-yl)benzamide] results in increased expression of SLC44A3 mRNA (PMID 27188386)
- [NOG protein co-treated with mercuric bromide co-treated with the compound co-treated with 4-(5-benzo(1,3)dioxol-5-yl-4-pyridin-2-yl-1H-imidazol-2-yl)benzamide] results in increased expression of SLC7A11 mRNA (PMID 27188386)
- [NOG protein co-treated with mercuric bromide co-treated with the compound co-treated with 4-(5-benzo(1,3)dioxol-5-yl-4-pyridin-2-yl-1H-imidazol-2-yl)benzamide] results in increased expression of SLC7A2 mRNA (PMID 27188386)
- [NOG protein co-treated with mercuric bromide co-treated with the compound co-treated with 4-(5-benzo(1,3)dioxol-5-yl-4-pyridin-2-yl-1H-imidazol-2-yl)benzamide] results in increased expression of SLC7A5 mRNA (PMID 27188386)
- [NOG protein co-treated with mercuric bromide co-treated with the compound co-treated with 4-(5-benzo(1,3)dioxol-5-yl-4-pyridin-2-yl-1H-imidazol-2-yl)benzamide] results in increased expression of SLC7A7 mRNA (PMID 27188386)
- [NOG protein co-treated with mercuric bromide co-treated with the compound co-treated with 4-(5-benzo(1,3)dioxol-5-yl-4-pyridin-2-yl-1H-imidazol-2-yl)benzamide] results in increased expression of SLCO4C1 mRNA (PMID 27188386)
- [NOG protein co-treated with mercuric bromide co-treated with the compound co-treated with 4-(5-benzo(1,3)dioxol-5-yl-4-pyridin-2-yl-1H-imidazol-2-yl)benzamide] results in increased expression of SLFN12 mRNA (PMID 27188386)
- [NOG protein co-treated with mercuric bromide co-treated with the compound co-treated with 4-(5-benzo(1,3)dioxol-5-yl-4-pyridin-2-yl-1H-imidazol-2-yl)benzamide] results in increased expression of SLIT2 mRNA (PMID 27188386)
- [NOG protein co-treated with mercuric bromide co-treated with the compound co-treated with 4-(5-benzo(1,3)dioxol-5-yl-4-pyridin-2-yl-1H-imidazol-2-yl)benzamide] results in increased expression of SLIT3 mRNA (PMID 27188386)
- [NOG protein co-treated with mercuric bromide co-treated with the compound co-treated with 4-(5-benzo(1,3)dioxol-5-yl-4-pyridin-2-yl-1H-imidazol-2-yl)benzamide] results in increased expression of SMARCA2 mRNA (PMID 27188386)
- [NOG protein co-treated with mercuric bromide co-treated with the compound co-treated with 4-(5-benzo(1,3)dioxol-5-yl-4-pyridin-2-yl-1H-imidazol-2-yl)benzamide] results in increased expression of SMOC2 mRNA (PMID 27188386)
- [NOG protein co-treated with mercuric bromide co-treated with the compound co-treated with 4-(5-benzo(1,3)dioxol-5-yl-4-pyridin-2-yl-1H-imidazol-2-yl)benzamide] results in increased expression of SMPDL3A mRNA (PMID 27188386)
- [NOG protein co-treated with mercuric bromide co-treated with the compound co-treated with 4-(5-benzo(1,3)dioxol-5-yl-4-pyridin-2-yl-1H-imidazol-2-yl)benzamide] results in increased expression of SNAI2 mRNA (PMID 27188386)
- [NOG protein co-treated with mercuric bromide co-treated with the compound co-treated with 4-(5-benzo(1,3)dioxol-5-yl-4-pyridin-2-yl-1H-imidazol-2-yl)benzamide] results in increased expression of SOCS2 mRNA (PMID 27188386)
- [NOG protein co-treated with mercuric bromide co-treated with the compound co-treated with 4-(5-benzo(1,3)dioxol-5-yl-4-pyridin-2-yl-1H-imidazol-2-yl)benzamide] results in increased expression of SOST mRNA (PMID 27188386)
- [NOG protein co-treated with mercuric bromide co-treated with the compound co-treated with 4-(5-benzo(1,3)dioxol-5-yl-4-pyridin-2-yl-1H-imidazol-2-yl)benzamide] results in increased expression of SPAG1 mRNA (PMID 27188386)
- [NOG protein co-treated with mercuric bromide co-treated with the compound co-treated with 4-(5-benzo(1,3)dioxol-5-yl-4-pyridin-2-yl-1H-imidazol-2-yl)benzamide] results in increased expression of SPANXC mRNA (PMID 27188386)
- [NOG protein co-treated with mercuric bromide co-treated with the compound co-treated with 4-(5-benzo(1,3)dioxol-5-yl-4-pyridin-2-yl-1H-imidazol-2-yl)benzamide] results in increased expression of SPP1 mRNA (PMID 27188386)
- [NOG protein co-treated with mercuric bromide co-treated with the compound co-treated with 4-(5-benzo(1,3)dioxol-5-yl-4-pyridin-2-yl-1H-imidazol-2-yl)benzamide] results in increased expression of SPRY4 mRNA (PMID 27188386)
- [NOG protein co-treated with mercuric bromide co-treated with the compound co-treated with 4-(5-benzo(1,3)dioxol-5-yl-4-pyridin-2-yl-1H-imidazol-2-yl)benzamide] results in increased expression of SPSB4 mRNA (PMID 27188386)
- [NOG protein co-treated with mercuric bromide co-treated with the compound co-treated with 4-(5-benzo(1,3)dioxol-5-yl-4-pyridin-2-yl-1H-imidazol-2-yl)benzamide] results in increased expression of SPTLC3 mRNA (PMID 27188386)
- [NOG protein co-treated with mercuric bromide co-treated with the compound co-treated with 4-(5-benzo(1,3)dioxol-5-yl-4-pyridin-2-yl-1H-imidazol-2-yl)benzamide] results in increased expression of SQSTM1 mRNA (PMID 27188386)
- [NOG protein co-treated with mercuric bromide co-treated with the compound co-treated with 4-(5-benzo(1,3)dioxol-5-yl-4-pyridin-2-yl-1H-imidazol-2-yl)benzamide] results in increased expression of SRXN1 mRNA (PMID 27188386)
- [NOG protein co-treated with mercuric bromide co-treated with the compound co-treated with 4-(5-benzo(1,3)dioxol-5-yl-4-pyridin-2-yl-1H-imidazol-2-yl)benzamide] results in increased expression of SST mRNA (PMID 27188386)
- [NOG protein co-treated with mercuric bromide co-treated with the compound co-treated with 4-(5-benzo(1,3)dioxol-5-yl-4-pyridin-2-yl-1H-imidazol-2-yl)benzamide] results in increased expression of ST14 mRNA (PMID 27188386)
- [NOG protein co-treated with mercuric bromide co-treated with the compound co-treated with 4-(5-benzo(1,3)dioxol-5-yl-4-pyridin-2-yl-1H-imidazol-2-yl)benzamide] results in increased expression of ST8SIA4 mRNA (PMID 27188386)
- [NOG protein co-treated with mercuric bromide co-treated with the compound co-treated with 4-(5-benzo(1,3)dioxol-5-yl-4-pyridin-2-yl-1H-imidazol-2-yl)benzamide] results in increased expression of STAM2 mRNA (PMID 27188386)
- [NOG protein co-treated with mercuric bromide co-treated with the compound co-treated with 4-(5-benzo(1,3)dioxol-5-yl-4-pyridin-2-yl-1H-imidazol-2-yl)benzamide] results in increased expression of STC2 mRNA (PMID 27188386)
- [NOG protein co-treated with mercuric bromide co-treated with the compound co-treated with 4-(5-benzo(1,3)dioxol-5-yl-4-pyridin-2-yl-1H-imidazol-2-yl)benzamide] results in increased expression of STEAP1 mRNA (PMID 27188386)
- [NOG protein co-treated with mercuric bromide co-treated with the compound co-treated with 4-(5-benzo(1,3)dioxol-5-yl-4-pyridin-2-yl-1H-imidazol-2-yl)benzamide] results in increased expression of STK17A mRNA (PMID 27188386)
- [NOG protein co-treated with mercuric bromide co-treated with the compound co-treated with 4-(5-benzo(1,3)dioxol-5-yl-4-pyridin-2-yl-1H-imidazol-2-yl)benzamide] results in increased expression of STS mRNA (PMID 27188386)
- [NOG protein co-treated with mercuric bromide co-treated with the compound co-treated with 4-(5-benzo(1,3)dioxol-5-yl-4-pyridin-2-yl-1H-imidazol-2-yl)benzamide] results in increased expression of STX3 mRNA (PMID 27188386)
- [NOG protein co-treated with mercuric bromide co-treated with the compound co-treated with 4-(5-benzo(1,3)dioxol-5-yl-4-pyridin-2-yl-1H-imidazol-2-yl)benzamide] results in increased expression of STYK1 mRNA (PMID 27188386)
- [NOG protein co-treated with mercuric bromide co-treated with the compound co-treated with 4-(5-benzo(1,3)dioxol-5-yl-4-pyridin-2-yl-1H-imidazol-2-yl)benzamide] results in increased expression of SULF2 mRNA (PMID 27188386)
- [NOG protein co-treated with mercuric bromide co-treated with the compound co-treated with 4-(5-benzo(1,3)dioxol-5-yl-4-pyridin-2-yl-1H-imidazol-2-yl)benzamide] results in increased expression of SULT1A1 mRNA (PMID 27188386)
- [NOG protein co-treated with mercuric bromide co-treated with the compound co-treated with 4-(5-benzo(1,3)dioxol-5-yl-4-pyridin-2-yl-1H-imidazol-2-yl)benzamide] results in increased expression of SULT1A2 mRNA (PMID 27188386)
- [NOG protein co-treated with mercuric bromide co-treated with the compound co-treated with 4-(5-benzo(1,3)dioxol-5-yl-4-pyridin-2-yl-1H-imidazol-2-yl)benzamide] results in increased expression of SYBU mRNA (PMID 27188386)
- [NOG protein co-treated with mercuric bromide co-treated with the compound co-treated with 4-(5-benzo(1,3)dioxol-5-yl-4-pyridin-2-yl-1H-imidazol-2-yl)benzamide] results in increased expression of SYNE1 mRNA (PMID 27188386)
- [NOG protein co-treated with mercuric bromide co-treated with the compound co-treated with 4-(5-benzo(1,3)dioxol-5-yl-4-pyridin-2-yl-1H-imidazol-2-yl)benzamide] results in increased expression of SYNJ2 mRNA (PMID 27188386)
- [NOG protein co-treated with mercuric bromide co-treated with the compound co-treated with 4-(5-benzo(1,3)dioxol-5-yl-4-pyridin-2-yl-1H-imidazol-2-yl)benzamide] results in increased expression of SYNPR mRNA (PMID 27188386)
- [NOG protein co-treated with mercuric bromide co-treated with the compound co-treated with 4-(5-benzo(1,3)dioxol-5-yl-4-pyridin-2-yl-1H-imidazol-2-yl)benzamide] results in increased expression of TAC1 mRNA (PMID 27188386)
- [NOG protein co-treated with mercuric bromide co-treated with the compound co-treated with 4-(5-benzo(1,3)dioxol-5-yl-4-pyridin-2-yl-1H-imidazol-2-yl)benzamide] results in increased expression of TACC1 mRNA (PMID 27188386)
- [NOG protein co-treated with mercuric bromide co-treated with the compound co-treated with 4-(5-benzo(1,3)dioxol-5-yl-4-pyridin-2-yl-1H-imidazol-2-yl)benzamide] results in increased expression of TACSTD2 mRNA (PMID 27188386)
- [NOG protein co-treated with mercuric bromide co-treated with the compound co-treated with 4-(5-benzo(1,3)dioxol-5-yl-4-pyridin-2-yl-1H-imidazol-2-yl)benzamide] results in increased expression of TAFA2 mRNA (PMID 27188386)
- [NOG protein co-treated with mercuric bromide co-treated with the compound co-treated with 4-(5-benzo(1,3)dioxol-5-yl-4-pyridin-2-yl-1H-imidazol-2-yl)benzamide] results in increased expression of TANC1 mRNA (PMID 27188386)
- [NOG protein co-treated with mercuric bromide co-treated with the compound co-treated with 4-(5-benzo(1,3)dioxol-5-yl-4-pyridin-2-yl-1H-imidazol-2-yl)benzamide] results in increased expression of TC2N mRNA (PMID 27188386)
- [NOG protein co-treated with mercuric bromide co-treated with the compound co-treated with 4-(5-benzo(1,3)dioxol-5-yl-4-pyridin-2-yl-1H-imidazol-2-yl)benzamide] results in increased expression of TDRP mRNA (PMID 27188386)
- [NOG protein co-treated with mercuric bromide co-treated with the compound co-treated with 4-(5-benzo(1,3)dioxol-5-yl-4-pyridin-2-yl-1H-imidazol-2-yl)benzamide] results in increased expression of TENT5C mRNA (PMID 27188386)
- [NOG protein co-treated with mercuric bromide co-treated with the compound co-treated with 4-(5-benzo(1,3)dioxol-5-yl-4-pyridin-2-yl-1H-imidazol-2-yl)benzamide] results in increased expression of TES mRNA (PMID 27188386)
- [NOG protein co-treated with mercuric bromide co-treated with the compound co-treated with 4-(5-benzo(1,3)dioxol-5-yl-4-pyridin-2-yl-1H-imidazol-2-yl)benzamide] results in increased expression of TEX19 mRNA (PMID 27188386)
- [NOG protein co-treated with mercuric bromide co-treated with the compound co-treated with 4-(5-benzo(1,3)dioxol-5-yl-4-pyridin-2-yl-1H-imidazol-2-yl)benzamide] results in increased expression of TFAP2A mRNA (PMID 27188386)
- [NOG protein co-treated with mercuric bromide co-treated with the compound co-treated with 4-(5-benzo(1,3)dioxol-5-yl-4-pyridin-2-yl-1H-imidazol-2-yl)benzamide] results in increased expression of TFAP2B mRNA (PMID 27188386)
- [NOG protein co-treated with mercuric bromide co-treated with the compound co-treated with 4-(5-benzo(1,3)dioxol-5-yl-4-pyridin-2-yl-1H-imidazol-2-yl)benzamide] results in increased expression of TFAP2C mRNA (PMID 27188386)
- [NOG protein co-treated with mercuric bromide co-treated with the compound co-treated with 4-(5-benzo(1,3)dioxol-5-yl-4-pyridin-2-yl-1H-imidazol-2-yl)benzamide] results in increased expression of TFE3 mRNA (PMID 27188386)
- [NOG protein co-treated with mercuric bromide co-treated with the compound co-treated with 4-(5-benzo(1,3)dioxol-5-yl-4-pyridin-2-yl-1H-imidazol-2-yl)benzamide] results in increased expression of TFPI2 mRNA (PMID 27188386)
- [NOG protein co-treated with mercuric bromide co-treated with the compound co-treated with 4-(5-benzo(1,3)dioxol-5-yl-4-pyridin-2-yl-1H-imidazol-2-yl)benzamide] results in increased expression of TFPI mRNA (PMID 27188386)
- [NOG protein co-treated with mercuric bromide co-treated with the compound co-treated with 4-(5-benzo(1,3)dioxol-5-yl-4-pyridin-2-yl-1H-imidazol-2-yl)benzamide] results in increased expression of TGFB1I1 mRNA (PMID 27188386)
- [NOG protein co-treated with mercuric bromide co-treated with the compound co-treated with 4-(5-benzo(1,3)dioxol-5-yl-4-pyridin-2-yl-1H-imidazol-2-yl)benzamide] results in increased expression of THBS1 mRNA (PMID 27188386)
- [NOG protein co-treated with mercuric bromide co-treated with the compound co-treated with 4-(5-benzo(1,3)dioxol-5-yl-4-pyridin-2-yl-1H-imidazol-2-yl)benzamide] results in increased expression of THSD7A mRNA (PMID 27188386)
- [NOG protein co-treated with mercuric bromide co-treated with the compound co-treated with 4-(5-benzo(1,3)dioxol-5-yl-4-pyridin-2-yl-1H-imidazol-2-yl)benzamide] results in increased expression of THUMPD3 mRNA (PMID 27188386)
- [NOG protein co-treated with mercuric bromide co-treated with the compound co-treated with 4-(5-benzo(1,3)dioxol-5-yl-4-pyridin-2-yl-1H-imidazol-2-yl)benzamide] results in increased expression of TJP2 mRNA (PMID 27188386)
- [NOG protein co-treated with mercuric bromide co-treated with the compound co-treated with 4-(5-benzo(1,3)dioxol-5-yl-4-pyridin-2-yl-1H-imidazol-2-yl)benzamide] results in increased expression of TKT mRNA (PMID 27188386)
- [NOG protein co-treated with mercuric bromide co-treated with the compound co-treated with 4-(5-benzo(1,3)dioxol-5-yl-4-pyridin-2-yl-1H-imidazol-2-yl)benzamide] results in increased expression of TM4SF18 mRNA (PMID 27188386)
- [NOG protein co-treated with mercuric bromide co-treated with the compound co-treated with 4-(5-benzo(1,3)dioxol-5-yl-4-pyridin-2-yl-1H-imidazol-2-yl)benzamide] results in increased expression of TMEM144 mRNA (PMID 27188386)
- [NOG protein co-treated with mercuric bromide co-treated with the compound co-treated with 4-(5-benzo(1,3)dioxol-5-yl-4-pyridin-2-yl-1H-imidazol-2-yl)benzamide] results in increased expression of TMEM154 mRNA (PMID 27188386)
- [NOG protein co-treated with mercuric bromide co-treated with the compound co-treated with 4-(5-benzo(1,3)dioxol-5-yl-4-pyridin-2-yl-1H-imidazol-2-yl)benzamide] results in increased expression of TMEM30B mRNA (PMID 27188386)
- [NOG protein co-treated with mercuric bromide co-treated with the compound co-treated with 4-(5-benzo(1,3)dioxol-5-yl-4-pyridin-2-yl-1H-imidazol-2-yl)benzamide] results in increased expression of TMEM37 mRNA (PMID 27188386)
- [NOG protein co-treated with mercuric bromide co-treated with the compound co-treated with 4-(5-benzo(1,3)dioxol-5-yl-4-pyridin-2-yl-1H-imidazol-2-yl)benzamide] results in increased expression of TMEM40 mRNA (PMID 27188386)
- [NOG protein co-treated with mercuric bromide co-treated with the compound co-treated with 4-(5-benzo(1,3)dioxol-5-yl-4-pyridin-2-yl-1H-imidazol-2-yl)benzamide] results in increased expression of TMEM63A mRNA (PMID 27188386)
- [NOG protein co-treated with mercuric bromide co-treated with the compound co-treated with 4-(5-benzo(1,3)dioxol-5-yl-4-pyridin-2-yl-1H-imidazol-2-yl)benzamide] results in increased expression of TMPRSS13 mRNA (PMID 27188386)
- [NOG protein co-treated with mercuric bromide co-treated with the compound co-treated with 4-(5-benzo(1,3)dioxol-5-yl-4-pyridin-2-yl-1H-imidazol-2-yl)benzamide] results in increased expression of TMT1A mRNA (PMID 27188386)
- [NOG protein co-treated with mercuric bromide co-treated with the compound co-treated with 4-(5-benzo(1,3)dioxol-5-yl-4-pyridin-2-yl-1H-imidazol-2-yl)benzamide] results in increased expression of TMTC3 mRNA (PMID 27188386)
- [NOG protein co-treated with mercuric bromide co-treated with the compound co-treated with 4-(5-benzo(1,3)dioxol-5-yl-4-pyridin-2-yl-1H-imidazol-2-yl)benzamide] results in increased expression of TNFAIP6 mRNA (PMID 27188386)
- [NOG protein co-treated with mercuric bromide co-treated with the compound co-treated with 4-(5-benzo(1,3)dioxol-5-yl-4-pyridin-2-yl-1H-imidazol-2-yl)benzamide] results in increased expression of TNFRSF10A mRNA (PMID 27188386)
- [NOG protein co-treated with mercuric bromide co-treated with the compound co-treated with 4-(5-benzo(1,3)dioxol-5-yl-4-pyridin-2-yl-1H-imidazol-2-yl)benzamide] results in increased expression of TNFRSF10C mRNA (PMID 27188386)
- [NOG protein co-treated with mercuric bromide co-treated with the compound co-treated with 4-(5-benzo(1,3)dioxol-5-yl-4-pyridin-2-yl-1H-imidazol-2-yl)benzamide] results in increased expression of TNFRSF10D mRNA (PMID 27188386)
- [NOG protein co-treated with mercuric bromide co-treated with the compound co-treated with 4-(5-benzo(1,3)dioxol-5-yl-4-pyridin-2-yl-1H-imidazol-2-yl)benzamide] results in increased expression of TNFRSF21 mRNA (PMID 27188386)
- [NOG protein co-treated with mercuric bromide co-treated with the compound co-treated with 4-(5-benzo(1,3)dioxol-5-yl-4-pyridin-2-yl-1H-imidazol-2-yl)benzamide] results in increased expression of TNFSF9 mRNA (PMID 27188386)
- [NOG protein co-treated with mercuric bromide co-treated with the compound co-treated with 4-(5-benzo(1,3)dioxol-5-yl-4-pyridin-2-yl-1H-imidazol-2-yl)benzamide] results in increased expression of TNIK mRNA (PMID 27188386)
- [NOG protein co-treated with mercuric bromide co-treated with the compound co-treated with 4-(5-benzo(1,3)dioxol-5-yl-4-pyridin-2-yl-1H-imidazol-2-yl)benzamide] results in increased expression of TOX mRNA (PMID 27188386)
- [NOG protein co-treated with mercuric bromide co-treated with the compound co-treated with 4-(5-benzo(1,3)dioxol-5-yl-4-pyridin-2-yl-1H-imidazol-2-yl)benzamide] results in increased expression of TPD52L1 mRNA (PMID 27188386)
- [NOG protein co-treated with mercuric bromide co-treated with the compound co-treated with 4-(5-benzo(1,3)dioxol-5-yl-4-pyridin-2-yl-1H-imidazol-2-yl)benzamide] results in increased expression of TRBC1 mRNA (PMID 27188386)
- [NOG protein co-treated with mercuric bromide co-treated with the compound co-treated with 4-(5-benzo(1,3)dioxol-5-yl-4-pyridin-2-yl-1H-imidazol-2-yl)benzamide] results in increased expression of TRIB3 mRNA (PMID 27188386)
- [NOG protein co-treated with mercuric bromide co-treated with the compound co-treated with 4-(5-benzo(1,3)dioxol-5-yl-4-pyridin-2-yl-1H-imidazol-2-yl)benzamide] results in increased expression of TRIM38 mRNA (PMID 27188386)
- [NOG protein co-treated with mercuric bromide co-treated with the compound co-treated with 4-(5-benzo(1,3)dioxol-5-yl-4-pyridin-2-yl-1H-imidazol-2-yl)benzamide] results in increased expression of TRPS1 mRNA (PMID 27188386)
- [NOG protein co-treated with mercuric bromide co-treated with the compound co-treated with 4-(5-benzo(1,3)dioxol-5-yl-4-pyridin-2-yl-1H-imidazol-2-yl)benzamide] results in increased expression of TTC39C mRNA (PMID 27188386)
- [NOG protein co-treated with mercuric bromide co-treated with the compound co-treated with 4-(5-benzo(1,3)dioxol-5-yl-4-pyridin-2-yl-1H-imidazol-2-yl)benzamide] results in increased expression of TTR mRNA (PMID 27188386)
- [NOG protein co-treated with mercuric bromide co-treated with the compound co-treated with 4-(5-benzo(1,3)dioxol-5-yl-4-pyridin-2-yl-1H-imidazol-2-yl)benzamide] results in increased expression of TWIST1 mRNA (PMID 27188386)
- [NOG protein co-treated with mercuric bromide co-treated with the compound co-treated with 4-(5-benzo(1,3)dioxol-5-yl-4-pyridin-2-yl-1H-imidazol-2-yl)benzamide] results in increased expression of TXNRD1 mRNA (PMID 27188386)
- [NOG protein co-treated with mercuric bromide co-treated with the compound co-treated with 4-(5-benzo(1,3)dioxol-5-yl-4-pyridin-2-yl-1H-imidazol-2-yl)benzamide] results in increased expression of UCHL1 mRNA (PMID 27188386)
- [NOG protein co-treated with mercuric bromide co-treated with the compound co-treated with 4-(5-benzo(1,3)dioxol-5-yl-4-pyridin-2-yl-1H-imidazol-2-yl)benzamide] results in increased expression of UNKL mRNA (PMID 27188386)
- [NOG protein co-treated with mercuric bromide co-treated with the compound co-treated with 4-(5-benzo(1,3)dioxol-5-yl-4-pyridin-2-yl-1H-imidazol-2-yl)benzamide] results in increased expression of USP28 mRNA (PMID 27188386)
- [NOG protein co-treated with mercuric bromide co-treated with the compound co-treated with 4-(5-benzo(1,3)dioxol-5-yl-4-pyridin-2-yl-1H-imidazol-2-yl)benzamide] results in increased expression of USP43 mRNA (PMID 27188386)
- [NOG protein co-treated with mercuric bromide co-treated with the compound co-treated with 4-(5-benzo(1,3)dioxol-5-yl-4-pyridin-2-yl-1H-imidazol-2-yl)benzamide] results in increased expression of VAMP7 mRNA (PMID 27188386)
- [NOG protein co-treated with mercuric bromide co-treated with the compound co-treated with 4-(5-benzo(1,3)dioxol-5-yl-4-pyridin-2-yl-1H-imidazol-2-yl)benzamide] results in increased expression of VAMP8 mRNA (PMID 27188386)
- [NOG protein co-treated with mercuric bromide co-treated with the compound co-treated with 4-(5-benzo(1,3)dioxol-5-yl-4-pyridin-2-yl-1H-imidazol-2-yl)benzamide] results in increased expression of VEGFA mRNA (PMID 27188386)
- [NOG protein co-treated with mercuric bromide co-treated with the compound co-treated with 4-(5-benzo(1,3)dioxol-5-yl-4-pyridin-2-yl-1H-imidazol-2-yl)benzamide] results in increased expression of VGLL1 mRNA (PMID 27188386)

Compound: dorsomorphin (MeSH C516138)
